Curated chemical-gene interactions, Comparative Toxicogenomics Database
Organism: Anas platyrhynchos

Interactions in context:
- the compound inhibits the reaction [Arsenic Trioxide results in increased expression of BAX protein] (PMID 34896432)
- the compound inhibits the reaction [Arsenic Trioxide results in decreased expression of BCL2 mRNA] (PMID 34896432)
- the compound inhibits the reaction [Arsenic Trioxide results in decreased expression of BCL2 protein] (PMID 34896432)
- the compound inhibits the reaction [Arsenic Trioxide affects the expression of and results in increased cleavage of CASP3 protein] (PMID 34896432)
- the compound inhibits the reaction [Arsenic Trioxide results in increased expression of CASP3 mRNA] (PMID 34896432)
- the compound inhibits the reaction [Arsenic Trioxide results in increased expression of DNM1L mRNA] (PMID 34896432)
- the compound inhibits the reaction [Arsenic Trioxide results in increased expression of DNM1L protein] (PMID 34896432)
- the compound inhibits the reaction [Arsenic Trioxide results in increased expression of MAP1LC3A mRNA] (PMID 34896432)
- the compound inhibits the reaction [Arsenic Trioxide results in increased expression of MAP1LC3B mRNA] (PMID 34896432)
- the compound affects the reaction [Arsenic Trioxide affects the expression of MFN1 protein] (PMID 34896432)
- the compound inhibits the reaction [Arsenic Trioxide results in decreased expression of MFN1 mRNA] (PMID 34896432)
- the compound inhibits the reaction [Arsenic Trioxide results in decreased expression of MFN2 mRNA] (PMID 34896432)
- the compound affects the reaction [Arsenic Trioxide affects the expression of NFE2L2 mRNA] (PMID 34896432)
- the compound inhibits the reaction [Arsenic Trioxide results in decreased expression of NFE2L2 protein] (PMID 34896432)
- the compound affects the reaction [Arsenic Trioxide affects the expression of NRF1 mRNA] (PMID 34896432)
- the compound inhibits the reaction [Arsenic Trioxide results in decreased expression of OPA1 mRNA] (PMID 34896432)
- the compound inhibits the reaction [Arsenic Trioxide results in decreased expression of OPA1 protein] (PMID 34896432)
- the compound inhibits the reaction [Arsenic Trioxide results in increased expression of PACRG mRNA] (PMID 34896432)
- the compound inhibits the reaction [Arsenic Trioxide results in increased expression of PINK1 mRNA] (PMID 34896432)
- the compound inhibits the reaction [Arsenic Trioxide results in increased expression of PINK1 protein] (PMID 34896432)
- the compound affects the reaction [Arsenic Trioxide affects the expression of PPARGC1A mRNA] (PMID 34896432)
- the compound affects the reaction [Arsenic Trioxide affects the expression of PPARGC1A protein] (PMID 34896432)
- the compound affects the reaction [Arsenic Trioxide affects the expression of PRKN protein] (PMID 34896432)
- the compound inhibits the reaction [Arsenic Trioxide results in decreased expression of SQSTM1 protein] (PMID 34896432)
- the compound affects the reaction [Arsenic Trioxide affects the expression of TFAM mRNA] (PMID 34896432)
- the compound inhibits the reaction [Arsenic Trioxide results in increased expression of TP53 protein] (PMID 34896432)
- the compound inhibits the reaction [Arsenic Trioxide results in increased expression of TP53BP2 mRNA] (PMID 34896432)

Effects on cell and tissue processes:
- the compound inhibits the reaction [[Arsenic Trioxide affects lipid catabolic process] which results in increased abundance of Malondialdehyde], in Muscle, Skeletal (PMID 34896432)
- the compound inhibits the reaction [Arsenic Trioxide results in decreased mitochondrion organization], in Muscle, Skeletal, Mitochondria (PMID 34896432)
- the compound inhibits the reaction [Arsenic Trioxide results in decreased nucleus organization], in Muscle, Skeletal, Cell Nucleus (PMID 34896432)
- the compound affects the reaction [Arsenic Trioxide affects superoxide dismutase activity], in Muscle, Skeletal (PMID 34896432)

Compound: Curcumin (MeSH D003474)
